Regulator: MDM2 (MDM2 proto-oncogene)
Organism: Homo sapiens
Source: CollecTRI2
Regulator class: candidate transcription cofactor
Content: signed links from curated resources and from text mining of abstracts (ExTRI2); counts in brackets are statements of an increase or a decrease

Activated targets (112):
- IRF2 (interferon regulatory factor 2): ExTRI2; PMID 19032150
- IGF1 (insulin like growth factor 1): ExTRI2; PMID 10205143
- SALL1 (spalt like transcription factor 1): ExTRI2; PMID 24440154
- MMP1 (matrix metallopeptidase 1): ExTRI2; PMID 26655743
- PTEN (phosphatase and tensin homolog): ExTRI2; PMID 34853296, 22152773
- REEP5 (receptor accessory protein 5): ExTRI2; PMID 9858609
- STAT1 (signal transducer and activator of transcription 1): ExTRI2; PMID 17992189
- NEDD4L (NEDD4 like E3 ubiquitin protein ligase): ExTRI2; PMID 26250624
- RPL23A (ribosomal protein L23a): ExTRI2; PMID 34782045
- CXCL1 (C-X-C motif chemokine ligand 1): ExTRI2; PMID 22701761
- FOXM1 (forkhead box M1): ExTRI2; PMID 25426548, 28910819
- OVOL2 (ovo like zinc finger 2): ExTRI2; PMID 35896951
- PAX2 (paired box 2): ExTRI2 (2 up, 0 down); PMID 24440154
- TCL1A (TCL1 family AKT coactivator A): ExTRI2; PMID 28129655
- UBE2D2 (ubiquitin conjugating enzyme E2 D2): ExTRI2; PMID 20705607
- TLR9 (toll like receptor 9): ExTRI2; PMID 32585463
- IL6 (interleukin 6): ExTRI2 (5 up, 0 down); PMID 32655895, 26655743, 32585463, 37203180
- CDC25C (cell division cycle 25C): ExTRI2 (2 up, 3 down); PMID 28806397, 31706019, 15107623
- CEBPD (CCAAT enhancer binding protein delta): ExTRI2 (2 up, 0 down); PMID 22388350, 27362806
- GLI1 (GLI family zinc finger 1): ExTRI2; PMID 21437245
- SELE (selectin E): ExTRI2 (3 up, 0 down); PMID 14723816
- AKT1 (AKT serine/threonine kinase 1): ExTRI2 (6 up, 2 down); PMID 24488098, 27004407, 23238568
- PIK3R2 (phosphoinositide-3-kinase regulatory subunit 2): ExTRI2 (2 up, 2 down); PMID 27004407, 23238568
- RPS6KA1 (ribosomal protein S6 kinase A1): ExTRI2; PMID 27591897
- SLC1A2 (solute carrier family 1 member 2): ExTRI2; PMID 37203180
- KRT19 (keratin 19): ExTRI2; PMID 29523787
- CARM1 (coactivator associated arginine methyltransferase 1): ExTRI2; PMID 38028203
- AGER (advanced glycosylation end-product specific receptor): ExTRI2; PMID 37403876
- MYOD1 (myogenic differentiation 1): ExTRI2; PMID 25720496, 12702724
- MYC (MYC proto-oncogene, bHLH transcription factor): ExTRI2 (4 up, 2 down); PMID 19029954, 22585994, 22585990, 35326742, 33034426, 33425720
- RUNX2 (RUNX family transcription factor 2): ExTRI2; PMID 16533949
- PKM (pyruvate kinase M1/2): ExTRI2; PMID 35658233
- ZHX2 (zinc fingers and homeoboxes 2): ExTRI2; PMID 15375377
- TJP2 (tight junction protein 2): ExTRI2; PMID 31534052
- EYA1 (EYA transcriptional coactivator and phosphatase 1): ExTRI2; PMID 24440154
- E2F1 (E2F transcription factor 1): ExTRI2 (24 up, 7 down); PMID 16170383, 16394138, 18754770, 12080472, 13130078, 29267372, 14739777, 18802403 and 14 more
- RCHY1 (ring finger and CHY zinc finger domain containing 1): ExTRI2; PMID 20333547
- MLYCD (malonyl-CoA decarboxylase): ExTRI2; PMID 24872453
- TFDP1 (transcription factor Dp-1): ExTRI2 (2 up, 0 down); PMID 12080472, 18802403, 7791903
- ITGB1 (integrin subunit beta 1): ExTRI2; PMID 26370108
- TNFRSF11B (TNF receptor superfamily member 11b): ExTRI2; PMID 18000166
- GRK2 (G protein-coupled receptor kinase 2): ExTRI2 (3 up, 4 down); PMID 28878120, 30703414, 33806062, 30915659, 17006543
- FOLH1 (folate hydrolase 1): ExTRI2; PMID 26977010
- CFLAR (CASP8 and FADD like apoptosis regulator): ExTRI2; PMID 27729622
- PCNA (proliferating cell nuclear antigen): ExTRI2; PMID 15375377
- GLI2 (GLI family zinc finger 2): ExTRI2; PMID 21437245
- USP17L9P (ubiquitin specific peptidase 17 like family member 9, pseudogene): ExTRI2; PMID 35387085
- COP1 (COP1 E3 ubiquitin ligase): ExTRI2; PMID 20333547
- ECT2 (epithelial cell transforming 2): ExTRI2; PMID 16778203
- TWIST1 (twist family bHLH transcription factor 1): ExTRI2; PMID 30514153
- IL1B (interleukin 1 beta): ExTRI2 (2 up, 0 down); PMID 32585463
- CASP2 (caspase 2): ExTRI2; PMID 19850968, 10614665
- FGF2 (fibroblast growth factor 2): ExTRI2; PMID 8895524
- HES1 (hes family bHLH transcription factor 1): ExTRI2; PMID 34230221
- BMP7 (bone morphogenetic protein 7): ExTRI2; PMID 24440154
- TNF (tumor necrosis factor): ExTRI2 (2 up, 1 down); PMID 32585463, 26655743, 33173438
- MYCN (MYCN proto-oncogene, bHLH transcription factor): ExTRI2 (6 up, 1 down); PMID 21822304, 21862876, 33425720, 27748758, 33034426, 28425916
- NBN (nibrin): ExTRI2; PMID 8440237
- FOXP3 (forkhead box P3): ExTRI2 (2 up, 0 down); PMID 32636834
- FABP4 (fatty acid binding protein 4): ExTRI2; PMID 31938337
- PPP1R15A (protein phosphatase 1 regulatory subunit 15A): ExTRI2; PMID 37228401
- YWHAQ (tyrosine 3-monooxygenase/tryptophan 5-monooxygenase activation protein theta): ExTRI2; PMID 33955525
- STMN1 (stathmin 1): ExTRI2; PMID 31938337
- PPARA (peroxisome proliferator activated receptor alpha): ExTRI2; PMID 19103650, 29267372
- RELA (RELA proto-oncogene, NF-kB subunit): ExTRI2 (10 up, 0 down); PMID 14723816, 11964305, 17938575, 25172547
- MGMT (O-6-methylguanine-DNA methyltransferase): ExTRI2; PMID 21957016
- HSP90AA1 (heat shock protein 90 alpha family class A member 1): ExTRI2; PMID 31023317
- NOTCH1 (notch receptor 1): ExTRI2 (3 up, 1 down); PMID 34230221, 19190243, 37926401, 28871126
- CXCL12 (C-X-C motif chemokine ligand 12): ExTRI2 (3 up, 0 down); PMID 34116693, 23497256, 28102846
- HSPA5 (heat shock protein family A (Hsp70) member 5): ExTRI2; PMID 29048640
- DLX3 (distal-less homeobox 3): ExTRI2; PMID 35220830
- ESR1 (estrogen receptor 1): ExTRI2 (2 up, 2 down); PMID 11178989, 37561022, 21169420, 17545634, 25435368, 11240717
- AURKB (aurora kinase B): ExTRI2; PMID 31706019, 35213076
- EGFR (epidermal growth factor receptor): ExTRI2 (2 up, 0 down); PMID 30910997, 32276266
- VIM (vimentin): ExTRI2 (3 up, 0 down); PMID 27184007, 30988629
- PLBD2 (phospholipase B domain containing 2): ExTRI2; PMID 10075719
- CDKN2B (cyclin dependent kinase inhibitor 2B): ExTRI2; PMID 20729811
- GDF15 (growth differentiation factor 15): ExTRI2; PMID 23084521
- STAT3 (signal transducer and activator of transcription 3): ExTRI2; PMID 27362806
- MIR221 (microRNA 221): ExTRI2; PMID 24324033
- HMGA2 (high mobility group AT-hook 2): ExTRI2; PMID 7849395, 21456046
- HIF1A (hypoxia inducible factor 1 subunit alpha): ExTRI2 (6 up, 8 down); PMID 36741966, 15746177, 21472319, 16919599, 24982421, 18288940, 15024078, 15191555 and 6 more
- CITED1 (Cbp/p300 interacting transactivator with ED-rich tail 1): ExTRI2; PMID 24440154
- MMP9 (matrix metallopeptidase 9): ExTRI2 (5 up, 1 down); PMID 24236052, 22200978, 36172677, 27743086, 30396177
- APOC3 (apolipoprotein C3): ExTRI2 (3 up, 0 down); PMID 22197810
- CD44 (CD44 molecule (IN blood group)): ExTRI2; PMID 35680853
- LMNB1 (lamin B1): ExTRI2; PMID 37542992
- CXCL10 (C-X-C motif chemokine ligand 10): ExTRI2; PMID 22701761
- SPAG5 (sperm associated antigen 5): ExTRI2; PMID 30955859
- RPP14 (ribonuclease P/MRP subunit p14): ExTRI2; PMID 19488782
- CXCR4 (C-X-C motif chemokine receptor 4): ExTRI2; PMID 28102846
- PPARGC1A (PPARG coactivator 1 alpha): ExTRI2; PMID 29267372
- LINC00665 (long independently transcribed non-coding RNA 665): ExTRI2; PMID 36416364
- AMPH (amphiphysin): ExTRI2; PMID 24440154
- NR4A1 (nuclear receptor subfamily 4 group A member 1): ExTRI2; PMID 31626786
- CDK1 (cyclin dependent kinase 1): ExTRI2; PMID 31706019
- VEGFA (vascular endothelial growth factor A): ExTRI2 (17 up, 5 down); PMID 21986500, 18504050, 24972565, 17234751, 22907703, 15880652, 15746177, 28274247 and 9 more
- SNAI1 (snail family transcriptional repressor 1): ExTRI2 (4 up, 0 down); PMID 27184007, 37138218, 35700712, 28817834
- CLDN2 (claudin 2): ExTRI2; PMID 31534052
- DSPP (dentin sialophosphoprotein): ExTRI2 (4 up, 0 down); PMID 31847675, 35220830
- CDH2 (cadherin 2): ExTRI2 (3 up, 0 down); PMID 27184007, 37138218, 30988629
- INSM1 (INSM transcriptional repressor 1): ExTRI2; PMID 34712362
- BAK1 (BCL2 antagonist/killer 1): ExTRI2; PMID 21303257
- NFKB2 (nuclear factor kappa B subunit 2): ExTRI2 (7 up, 0 down); PMID 22701761
- IL5RA (interleukin 5 receptor subunit alpha): ExTRI2 (2 up, 0 down); PMID 35468881
- XIAP (X-linked inhibitor of apoptosis): ExTRI2 (10 up, 2 down); PMID 19411066, 28721806, 27666947, 24335171, 25888903, 27728801, 25280518, 27959389 and 2 more
- ABCB1 (ATP binding cassette subfamily B member 1): ExTRI2 (4 up, 0 down); PMID 8529093, 8883415
- PTGDR (prostaglandin D2 receptor): ExTRI2; PMID 11331592
- MUL1 (mitochondrial E3 ubiquitin protein ligase 1): ExTRI2; PMID 34257081
- MIF (macrophage migration inhibitory factor): ExTRI2 (2 up, 0 down); PMID 38218386
- ELAVL1 (ELAV like RNA binding protein 1): ExTRI2 (2 up, 0 down); PMID 22095636, 22158377
- MMP13 (matrix metallopeptidase 13): ExTRI2; PMID 26655743

Repressed targets (171):
- AATF: ExTRI2; PMID 17468107, 25210797
- ACE2: ExTRI2 (1 up, 2 down); PMID 37632105, 37608279
- ACTA1: ExTRI2; PMID 21732354
- AFP: ExTRI2; PMID 33765973
- AGT: ExTRI2; PMID 10205143, 10027414
- APCS (amyloid P component, serum): ExTRI2; PMID 23165210
- APEX1: ExTRI2; PMID 19219073
- APOB: ExTRI2 (0 up, 2 down); PMID 35524581
- APOBEC3G: ExTRI2; PMID 19128510
- AQP2: ExTRI2; PMID 29145196
- AR: ExTRI2 (1 up, 6 down); PMID 15640443, 18196567, 34469575, 30626627, 27688096, 27729622, 16741972, 18332867
- ARC: ExTRI2 (1 up, 2 down); PMID 17142834
- ARIH2: ExTRI2 (0 up, 4 down); PMID 22940738
- ATF3: ExTRI2 (0 up, 4 down); PMID 20592017, 35372071
- ATL1: ExTRI2; PMID 32079652
- ATM: ExTRI2; PMID 29396424
- ATP9A: ExTRI2; PMID 17575151
- ATXN1: ExTRI2; PMID 28212558
- BAX (BCL2 associated X, apoptosis regulator): ExTRI2 (4 up, 14 down); PMID 35177036, 10205143, 22666487, 35583792, 19846903, 13130078, 14977824, 17697133 and 14 more
- BBC3: ExTRI2 (6 up, 12 down); PMID 26416444, 20812030, 23585871, 19560264, 22948151, 22046440, 24126697, 23187459 and 10 more
- BCL2: ExTRI2 (4 up, 5 down); PMID 10614665, 33061576, 35583792, 15375377, 36416118, 32132307, 29793321, 25915849 and 2 more
- BCL2L11: ExTRI2 (1 up, 1 down); PMID 20921405, 28783173
- BDNF: ExTRI2; PMID 36055408
- BRCA1: ExTRI2; PMID 15375377
- CACNA1C: ExTRI2; PMID 31012223
- CASP3: ExTRI2 (1 up, 3 down); PMID 27993707, 31134974, 23352573, 32132307, 34368440
- CASP8 (caspase 8): ExTRI2; PMID 7166548
- CAT: ExTRI2; PMID 33731308
- CCN2 (cellular communication network factor 2): ExTRI2; PMID 21747166
- CCNA2: ExTRI2 (4 up, 5 down); PMID 19671680, 9388200, 16571800, 31706019
- CCND1: ExTRI2 (3 up, 2 down); PMID 19029954, 34552711, 27129163, 17166846, 24870800
- CCNG1: ExTRI2 (1 up, 2 down); PMID 32016904, 12556559, 30101008
- CDC20: ExTRI2 (1 up, 2 down); PMID 33116627
- CDH1: ExTRI2 (2 up, 10 down); PMID 19509250, 19448627, 23584477, 27184007, 26280083, 22200978, 23438693, 16980628 and 4 more
- CDK2: ExTRI2 (0 up, 4 down); PMID 17786043, 17371838, 23115424
- CDKN1A: ExTRI2 (28 up, 95 down); PMID 26416444, 16394138, 14761977, 27792410, 19477214, 19249676, 11013216, 20472715 and 110 more
- CDKN2A: ExTRI2 (1 up, 1 down); PMID 11306511, 12613199, 21990374
- CEBPB (CCAAT enhancer binding protein beta): ExTRI2; PMID 25720496
- CHEK2: ExTRI2; PMID 19176998
- CTNNB1: ExTRI2 (2 up, 3 down); PMID 30988629, 29387014, 36280757, 32758579
- CYP24A1: ExTRI2; PMID 25969952
- DAXX: ExTRI2; PMID 20153724
- DCTN6: ExTRI2 (0 up, 2 down); PMID 31364731, 26936454
- DDIT4 (DNA damage inducible transcript 4): ExTRI2; PMID 35316214
- DDX3X: ExTRI2; PMID 23584477
- DDX5: ExTRI2; PMID 28557706
- DHFR: ExTRI2 (0 up, 2 down); PMID 18451149
- DHRS2: ExTRI2; PMID 20547751
- DHX9: ExTRI2; PMID 31829498
- DICER1: ExTRI2 (0 up, 3 down); PMID 37867415, 25307786
- DLD: ExTRI2; PMID 27273042
- DNMT1 (DNA methyltransferase 1): ExTRI2; PMID 30816344
- DNMT3A: ExTRI2, TRRUST (4 up, 1 down); PMID 22733537
- DNMT3B: ExTRI2 (1 up, 1 down); PMID 25122426
- DPP4: ExTRI2; PMID 34179958
- DROSHA: ExTRI2; PMID 33801773
- DYRK1A: ExTRI2 (1 up, 2 down); PMID 30910997
- DYRK2: ExTRI2; PMID 19965871
- EIF4E: ExTRI2; PMID 16112647
- EIF4G2: ExTRI2; PMID 35960313
- ELF4: ExTRI2 (0 up, 2 down); PMID 25081543
- ESR2 (estrogen receptor 2): ExTRI2; PMID 22349818
- EZH2: ExTRI2 (0 up, 2 down); PMID 30816344, 29540569
- FBXW7: ExTRI2; PMID 32291316
- FFAR4: ExTRI2; PMID 34750429
- FKBP1A: ExTRI2; PMID 31428819
- FLT1: ExTRI2; PMID 27743086
- FOS: ExTRI2; PMID 9388200
- FOXO1: ExTRI2 (0 up, 4 down); PMID 21281824, 24631529, 24303114
- FOXO3: ExTRI2 (0 up, 5 down); PMID 25122426, 18204439, 25431082, 29115437, 29178319, 36394459, 27886165
- FOXO4 (forkhead box O4): ExTRI2; PMID 34552711, 18665269
- FUS: ExTRI2; PMID 31632968
- FYRD1: ExTRI2; PMID 17110379
- G6PD: ExTRI2; PMID 28542136
- GADD45A: ExTRI2 (1 up, 4 down); PMID 23563151, 30177839, 36855954, 22719951, 11193045
- GNL3: ExTRI2; PMID 19318567, 18426907
- GPX4: ExTRI2 (0 up, 3 down); PMID 38081931, 38165230, 33725632
- GSR: ExTRI2; PMID 33731308
- GTF2I (general transcription factor IIi): ExTRI2; PMID 26656605
- H2AX: ExTRI2; PMID 31736361
- HBP1: ExTRI2 (0 up, 2 down); PMID 30816344
- HCFC1R1: ExTRI2; PMID 24488098
- HDAC3: ExTRI2 (1 up, 1 down); PMID 31358320
- HEY1: ExTRI2; PMID 27129302
- HIPK2: ExTRI2 (1 up, 5 down); PMID 19638586, 20849851, 17349959, 18981727, 19714248
- HNRNPK: ExTRI2 (0 up, 2 down); PMID 19249676, 22825850, 16360036, 16953238
- HUWE1: ExTRI2; PMID 30818224, 29375730
- IGF1R: ExTRI2 (3 up, 6 down); PMID 17828296, 15956962, 17393577, 12821780, 18802403, 36476836, 33611816, 37584671 and 3 more
- IL12B: ExTRI2; PMID 23615706
- IL15 (interleukin 15): ExTRI2 (0 up, 5 down); PMID 37071397, 37467495
- IL2 (interleukin 2): ExTRI2 (0 up, 3 down); PMID 12471108, 22700433
- ING3: ExTRI2 (0 up, 2 down); PMID 37279970
- IRF1: ExTRI2 (0 up, 2 down); PMID 34916189, 23134341, 27795392
- ITCH: ExTRI2; PMID 26025930
- ITGB8: ExTRI2 (0 up, 2 down); PMID 37931653, 31914692
- JMY: ExTRI2; PMID 17170761
- KAT2A: ExTRI2; PMID 31613681
- KAT2B: ExTRI2 (0 up, 3 down); PMID 14769800
- KAT5: ExTRI2 (0 up, 2 down); PMID 30946839, 11927554
- KAT8: ExTRI2; PMID 37291112
- KCNMA1: ExTRI2; PMID 29713287
- KLF4: ExTRI2; PMID 30578299
- MAP3K7: ExTRI2; PMID 30462562
- MAPK1: ExTRI2 (2 up, 2 down); PMID 32806555, 18070930, 17303558, 37182602
- MAPK14: ExTRI2; PMID 30462562
- MDM4: ExTRI2 (4 up, 7 down); PMID 32742197, 20697359, 10710601, 37686602, 15907800, 12860999, 21925390, 25621298 and 9 more
- MFN1: ExTRI2; PMID 32193420
- MIR106B: ExTRI2 (1 up, 1 down); PMID 25307786
- MIR10A: ExTRI2; PMID 33262524
- MIR34A: ExTRI2 (0 up, 2 down); PMID 21217645
- MIR375: ExTRI2 (0 up, 2 down); PMID 25307786
- MIR605: ExTRI2; PMID 21217645
- MMP2: ExTRI2 (1 up, 1 down); PMID 31387924, 36172677, 27743086
- MTOR: ExTRI2; PMID 29396411
- NDUFS1: ExTRI2; PMID 30391206
- NFATC1: ExTRI2; PMID 22700433
- NFIC: ExTRI2 (0 up, 2 down); PMID 34230456
- NGF: ExTRI2; PMID 36055408
- NOS3: ExTRI2; PMID 37926401
- NR0B2: ExTRI2; PMID 22575647
- NUMB: ExTRI2 (0 up, 7 down); PMID 12646252, 22700758, 18802403, 23881403, 28871126, 22337874
- PER2: ExTRI2; PMID 30425162, 32372973
- PIK3R1: ExTRI2, NTNU Curated (1 up, 1 down); PMID 23238568, 27004407
- PINK1: ExTRI2; PMID 29267372
- PMAIP1: ExTRI2 (1 up, 4 down); PMID 22666487, 20812030, 31371419, 34088831, 18340116
- PPM1D: ExTRI2 (0 up, 2 down); PMID 22379189, 30816677, 18333294
- PRDM9: ExTRI2; PMID 30816344
- PRKDC (protein kinase, DNA-activated, catalytic subunit): ExTRI2; PMID 32435614
- PTGS2: ExTRI2 (1 up, 3 down); PMID 36050601, 25058273, 15921850
- PTN: ExTRI2; PMID 36055408
- RAD51: ExTRI2 (2 up, 1 down); PMID 32063580
- RB1: ExTRI2 (1 up, 11 down); PMID 16343421, 16510145, 28050229, 18802403, 13130078, 11965548, 9846966, 33298840 and 8 more
- RBM24: ExTRI2; PMID 24356969
- RPL23: ExTRI2; PMID 27402081
- RPL26: ExTRI2; PMID 18951086
- RPS25: ExTRI2; PMID 22777350
- RUNX3: ExTRI2 (1 up, 1 down); PMID 19808967
- RXRB: ExTRI2; PMID 35628577
- SERPINB5: ExTRI2; PMID 35039991
- SERPINE1: ExTRI2; PMID 31382626
- SESN2: ExTRI2; PMID 35316214, 35452917
- SIRT1 (sirtuin 1): ExTRI2 (0 up, 2 down); PMID 20370686, 36883265
- SIRT6: ExTRI2; PMID 25074979
- SIVA1: ExTRI2 (0 up, 2 down); PMID 20812030
- SLC7A11: ExTRI2 (0 up, 2 down); PMID 38081931, 38165230, 34315763
- SMAD1: ExTRI2; PMID 10537276
- SMAD2: ExTRI2; PMID 10537276
- SMAD3: ExTRI2; PMID 10537276
- SMAD4 (SMAD family member 4): ExTRI2 (1 up, 1 down); PMID 10537276, 29309301
- SNAI2: ExTRI2 (4 up, 4 down); PMID 23438693, 37138218, 33904383, 23584477, 28817834, 19448627, 37139431
- SOCS1 (suppressor of cytokine signaling 1): ExTRI2; PMID 22238073, 24473562
- SPDYA: ExTRI2; PMID 36443440
- STEAP4: ExTRI2; PMID 35747386
- STK11: ExTRI2 (0 up, 2 down); PMID 35513074
- STX6: ExTRI2; PMID 18779328
- TAB1: ExTRI2; PMID 30462562
- TCAP: ExTRI2 (0 up, 2 down); PMID 16678796
- TERC: ExTRI2 (0 up, 4 down); PMID 15656906
- TFPI2: ExTRI2; PMID 28393235, 33174015
- TJP1: ExTRI2 (1 up, 1 down); PMID 37926401, 31534052
- TNFRSF10B (TNF receptor superfamily member 10b): ExTRI2 (2 up, 7 down); PMID 22086925, 18187663, 22707197, 37792064, 34237907, 32591457, 23187459, 19376776
- TOP2A: ExTRI2; PMID 28692049
- TP63: ExTRI2 (6 up, 5 down); PMID 11714701, 11445003, 32291316, 20571051, 25417702, 25307786
- TP73: ExTRI2 (1 up, 15 down); PMID 16738062, 16436381, 21093410, 10469568, 28576884, 27825141, 11223036, 17013834 and 10 more
- TSLP: ExTRI2 (2 up, 1 down); PMID 31480519, 36673369
- TSPYL2: ExTRI2; PMID 36918555
- VDR: ExTRI2 (0 up, 2 down); PMID 25969952
- VHL: ExTRI2; PMID 36741966, 32555333
- WRN: ExTRI2; PMID 30532073
- XRCC6: ExTRI2; PMID 20370686
- YWHAZ: ExTRI2; PMID 29069755

Targets with no sign in the literature, given a positive sign by the database's default rules (61):
- TNFRSF10A (TNF receptor superfamily member 10a): ExTRI2; PMID 37467495
- FAIM (Fas apoptotic inhibitory molecule): ExTRI2; PMID 22719951
- JUN (Jun proto-oncogene, AP-1 transcription factor subunit): ExTRI2; PMID 19029954
- MTBP (MDM2 binding protein): ExTRI2; PMID 21692053
- RNF144B (ring finger protein 144B): ExTRI2; PMID 12853982
- MAPKAPK2 (MAPK activated protein kinase 2): ExTRI2; PMID 34272277
- LRP1 (LDL receptor related protein 1): ExTRI2; PMID 8912848
- ARRB1 (arrestin beta 1): ExTRI2; PMID 37399373
- SUV39H1 (SUV39H1 histone lysine methyltransferase): ExTRI2; PMID 34621741
- EGLN2 (egl-9 family hypoxia inducible factor 2): ExTRI2; PMID 34687132
- MALAT1 (metastasis associated lung adenocarcinoma transcript 1): ExTRI2; PMID 34883204
- MELK (maternal embryonic leucine zipper kinase): ExTRI2; PMID 23747528
- NRON (non-coding repressor of NFAT): ExTRI2; PMID 37382239
- CD276 (CD276 molecule): ExTRI2; PMID 32874188
- HOXC8 (homeobox C8): ExTRI2; PMID 35387975
- BGLAP (bone gamma-carboxyglutamate protein): ExTRI2; PMID 22405968
- TSG101 (tumor susceptibility 101): ExTRI2; PMID 11172000
- ZEB1 (zinc finger E-box binding homeobox 1): ExTRI2; PMID 37138218
- USP25 (ubiquitin specific peptidase 25): ExTRI2; PMID 37480689
- NFATC2 (nuclear factor of activated T cells 2): ExTRI2; PMID 37382239, 21628454
- TGFB1 (transforming growth factor beta 1): ExTRI2; PMID 22719951
- E2F7 (E2F transcription factor 7): ExTRI2; PMID 23054209
- PPARD (peroxisome proliferator activated receptor delta): ExTRI2; PMID 19103650
- DDIT3 (DNA damage inducible transcript 3): ExTRI2; PMID 8912848
- RPL11 (ribosomal protein L11): ExTRI2; PMID 22081073, 23671674
- SNORA74A (small nucleolar RNA, H/ACA box 74A): ExTRI2; PMID 24314634
- KLF5 (KLF transcription factor 5): ExTRI2; PMID 37532224
- DDX56 (DEAD-box helicase 56): ExTRI2; PMID 24980433
- ATF2 (activating transcription factor 2): ExTRI2; PMID 33178766
- TIGAR (TP53 induced glycolysis regulatory phosphatase): ExTRI2; PMID 31062473
- RPS27L (ribosomal protein S27 like): ExTRI2; PMID 21170087, 32779270
- HDAC1 (histone deacetylase 1): ExTRI2; PMID 15640443, 34469575
- TRBV20OR9-2 (T cell receptor beta variable 20/OR9-2 (non-functional)): ExTRI2; PMID 16720899
- LATS2 (large tumor suppressor kinase 2): ExTRI2; PMID 18802403
- SQSTM1 (sequestosome 1): ExTRI2; PMID 9840926
- MIR1273F: ExTRI2; PMID 33612481
- FRS2 (fibroblast growth factor receptor substrate 2): ExTRI2; PMID 30001240, 34696768
- CD274 (CD274 molecule): ExTRI2; PMID 32874188
- RPS7 (ribosomal protein S7): ExTRI2; PMID 19683495, 23671674, 17310983
- GPR17 (G protein-coupled receptor 17): ExTRI2; PMID 26228571
- HSF1 (heat shock transcription factor 1): ExTRI2; PMID 37018978
- ZNF746 (zinc finger protein 746): ExTRI2; PMID 35623300
- NUB1 (negative regulator of ubiquitin like proteins 1): ExTRI2; PMID 28099510
- POLH (DNA polymerase eta): ExTRI2; PMID 22056306
- KRT14 (keratin 14): ExTRI2; PMID 10050879
- NFE2L2 (NFE2 like bZIP transcription factor 2): ExTRI2; PMID 29704532
- YAP1 (Yes1 associated transcriptional regulator): ExTRI2; PMID 29069755
- PLAC8 (placenta associated 8): ExTRI2; PMID 16170375
- DMTF1 (cyclin D binding myb like transcription factor 1): ExTRI2; PMID 18319335
- ATRX (ATRX chromatin remodeler): ExTRI2; PMID 25803170
- ADRB2 (adrenoceptor beta 2): ExTRI2; PMID 12574160
- HSPA4 (heat shock protein family A (Hsp70) member 4): ExTRI2; PMID 22933182
- PLAG1 (PLAG1 zinc finger): ExTRI2; PMID 15640443
- ZNF398 (zinc finger protein 398): ExTRI2; PMID 35995868
- NR5A1 (nuclear receptor subfamily 5 group A member 1): ExTRI2; PMID 30260703
- NPEPPS (aminopeptidase puromycin sensitive): ExTRI2; PMID 21157430
- NRAS (NRAS proto-oncogene, GTPase): ExTRI2; PMID 37970344
- ZEB2 (zinc finger E-box binding homeobox 2): ExTRI2; PMID 37138218
- BMAL1 (basic helix-loop-helix ARNT like 1): ExTRI2; PMID 36910712
- EPAS1 (endothelial PAS domain protein 1): ExTRI2; PMID 37886847
- DLG4 (discs large MAGUK scaffold protein 4): ExTRI2; PMID 32561413, 25751059
